Type I Interferon signaling pathway
Microglial Interferon Signaling and White Matter. Ashley McDonough, et al. Neurochem Res. ;42(9):2625-2638. PMC5777301, F1

Type I Interferon signaling pathway. Activation—IFNα or IFNβ binding to the IFNAR receptor complex, a heterodimer consisting of IFNAR1 and IFNAR2, induces cross-phosphorylation of the proteins Tyk2 and Jak1, which are associated with IFNAR1 and IFNAR2, respectively. Subsequently, STAT1 and STAT2 are phosphorylated and associate with IRF9 to form a transcriptional complex that translocates into the nucleus and interacts with interferon-stimulated response elements (ISRE) to induce transcription of interferon-stimulated genes (ISGs) including isg15, mx1, usp18 and ifit1. Inhibition—Interferon signaling is restrained or inhibited by USP18, which associates with IFNAR2 and competes for binding with Jak1, thus blocking the association between IFNAR and Jak1 and preventing phosphorylation and the downstream cascades. Dysregulation—In the mouse USP18 KO and in human patients with deficient USP18, the interferon signaling pathway is dysregulated at several levels. INFAR complex formation and activation is unrestrained in the absence of signal, and hypersensitized to inflammatory events that produce low levels of IFNs. This results in persistent phosphorylation of STAT1 and STAT2 and elevated ISG expression. ISG15 accumulates as a consequence of increased transcription and is not cleaved from ISGylated proteins. Consequently, microglia are activated and secrete pro-inflammatory cytokines to induce CNS inflammation. Clinical outcomes of this observed in humans and mice are hydrocephalus, microcephaly, white matter microgliopathy, and early death

Automatic matches of the figure's words to Homo sapiens gene names (unchecked): IFNAR1, IFNAR2, TYK2, USP18, JAK1, STAT1, ISG15, STAT2, IRF9
Automatic matches of the figure's words to Mus musculus gene names (unchecked): Ifna, Ifnar1, Ifnar2, Tyk2, Usp18, Jak1, Stat1, Isg15, Stat2, Irf9
